Organism: Mycobacterium leprae (strain TN)

Member: D-alanine--D-alanine ligase, gene ddl (ML1678), UniProt Q9CBS0, EC 6.3.2.4
  2 D-alanine + ATP = D-alanyl-D-alanine + ADP + phosphate + H(+) [RHEA:11224]
  Cofactors: Mg(2+), Mn(2+)
  Location: Cytoplasm
  Evidence for the pathway: by sequence model
Member: Phospho-N-acetylmuramoyl-pentapeptide-transferase, gene mraY (ML0911), UniProt O69555, EC 2.7.8.13
  UDP-N-acetyl-alpha-D-muramoyl-L-alanyl-gamma-D-glutamyl-meso-2,6-diaminopimeloyl-D-alanyl-D-alanine + di-trans,octa-cis-undecaprenyl phosphate = di-trans,octa-cis-undecaprenyl diphospho-N-acetyl-alpha-D-muramoyl-L-alanyl-D-glutamyl-meso-2,6-diaminopimeloyl-D-alanyl-D-alanine + UMP [RHEA:28386]
  Cofactors: Mg(2+)
  Location: Cell membrane; Multi-pass membrane protein
  Function: Catalyzes the initial step of the lipid cycle reactions in the biosynthesis of the cell wall peptidoglycan: transfers peptidoglycan precursor phospho-MurNAc-pentapeptide from UDP-MurNAc-pentapeptide onto the lipid carrier undecaprenyl phosphate, yielding undecaprenyl-pyrophosphoryl-MurNAc-pentapeptide, known as lipid I.
  Evidence for the pathway: by sequence model
Member: UDP-N-acetylglucosamine 1-carboxyvinyltransferase, gene murA (ML1150), UniProt P45821, EC 2.5.1.7
  phosphoenolpyruvate + UDP-N-acetyl-alpha-D-glucosamine = UDP-N-acetyl-3-O-(1-carboxyvinyl)-alpha-D-glucosamine + phosphate [RHEA:18681]
  Location: Cytoplasm
  Evidence for the pathway: by sequence model
Member: UDP-N-acetylenolpyruvoylglucosamine reductase, gene murB (ML2447), UniProt Q9CB48, EC 1.3.1.98
  UDP-N-acetyl-alpha-D-muramate + NADP(+) = UDP-N-acetyl-3-O-(1-carboxyvinyl)-alpha-D-glucosamine + NADPH + H(+) [RHEA:12248]
  Cofactors: FAD
  Location: Cytoplasm
Member: UDP-N-acetylmuramate--L-alanine ligase, gene murC (ML0915), UniProt P57994, EC 6.3.2.8
  UDP-N-acetyl-alpha-D-muramate + L-alanine + ATP = UDP-N-acetyl-alpha-D-muramoyl-L-alanine + ADP + phosphate + H(+) [RHEA:23372]
  Location: Cytoplasm
  Evidence for the pathway: by sequence model
Member: UDP-N-acetylmuramoylalanine--D-glutamate ligase, gene murD (ML0912), UniProt P57995, EC 6.3.2.9
  UDP-N-acetyl-alpha-D-muramoyl-L-alanine + D-glutamate + ATP = UDP-N-acetyl-alpha-D-muramoyl-L-alanyl-D-glutamate + ADP + phosphate + H(+) [RHEA:16429]
  Location: Cytoplasm
  Function: Cell wall formation. Catalyzes the addition of glutamate to the nucleotide precursor UDP-N-acetylmuramoyl-L-alanine (UMA).
Member: UDP-N-acetylmuramoyl-L-alanyl-D-glutamate--2,6-diaminopimelate ligase, gene murE (ML0909), UniProt O69557, EC 6.3.2.13
  UDP-N-acetyl-alpha-D-muramoyl-L-alanyl-D-glutamate + meso-2,6-diaminopimelate + ATP = UDP-N-acetyl-alpha-D-muramoyl-L-alanyl-gamma-D-glutamyl-meso-2,6-diaminopimelate + ADP + phosphate + H(+) [RHEA:23676]
  Cofactors: Mg(2+)
  Location: Cytoplasm
  Function: Catalyzes the addition of meso-diaminopimelic acid to the nucleotide precursor UDP-N-acetylmuramoyl-L-alanyl-D-glutamate (UMAG) in the biosynthesis of bacterial cell-wall peptidoglycan.
  Evidence for the pathway: by sequence model
Member: UDP-N-acetylmuramoyl-tripeptide--D-alanyl-D-alanine ligase, gene murF (ML0910), UniProt O69556, EC 6.3.2.10
  D-alanyl-D-alanine + UDP-N-acetyl-alpha-D-muramoyl-L-alanyl-gamma-D-glutamyl-meso-2,6-diaminopimelate + ATP = UDP-N-acetyl-alpha-D-muramoyl-L-alanyl-gamma-D-glutamyl-meso-2,6-diaminopimeloyl-D-alanyl-D-alanine + ADP + phosphate + H(+) [RHEA:28374]
  Location: Cytoplasm
  Function: Involved in cell wall formation. Catalyzes the final step in the synthesis of UDP-N-acetylmuramoyl-pentapeptide, the precursor of murein.
  Evidence for the pathway: by sequence model
Member: UDP-N-acetylglucosamine--N-acetylmuramyl-(pentapeptide) pyrophosphoryl-undecaprenol N-acetylglucosamine transferase, gene murG (ML0914), UniProt O69552, EC 2.4.1.227
  di-trans,octa-cis-undecaprenyl diphospho-N-acetyl-alpha-D-muramoyl-L-alanyl-D-glutamyl-meso-2,6-diaminopimeloyl-D-alanyl-D-alanine + UDP-N-acetyl-alpha-D-glucosamine = di-trans,octa-cis-undecaprenyl diphospho-[N-acetyl-alpha-D-glucosaminyl-(1->4)]-N-acetyl-alpha-D-muramoyl-L-alanyl-D-glutamyl-meso-2,6-diaminopimeloyl-D-alanyl-D-alanine + UDP + H(+) [RHEA:31227]
  Location: Cell membrane; Peripheral membrane protein; Cytoplasmic side
  Evidence for the pathway: by sequence model
Member: Glutamate racemase, gene murI (ML1172), UniProt P46705, EC 5.1.1.3
  L-glutamate = D-glutamate [RHEA:12813]
  Function: Provides the (R)-glutamate required for cell wall biosynthesis.
  Evidence for the pathway: by sequence model
Member: Peptidoglycan editing factor PgeF, gene pgeF (ML0918), UniProt Q9CCE3, EC 3.5.-.-
  Cofactors: Cu(2+), Zn(2+)
  Location: Cytoplasm
  Function: Proofreading amidase that contributes to the maintenance of cell wall composition and integrity (By similarity). It prevents the mis-incorporation of both L-serine and glycine containing precursors into the peptidoglycan (PG) sacculi (By similarity). Acts by hydrolyzing UDP-N-acetylmuramoyl-L-serine (UDP-MurNAc-L-Ser) to release L-serine and UDP-N-acetylmuramoyl-glycine (UDP-MurNAc-Gly) to release glycine, thereby preventing the mis-incorporation of these amino acids into the PG and ensuring that only the correct PG precursor, UDP-MurNAc-L-Ala, is incorporated (By similarity).
  Evidence for the pathway: by similarity
Member: Peptidoglycan glycosyltransferase RodA, gene rodA (ML0019), UniProt Q50186, EC 2.4.99.28
  [GlcNAc-(1->4)-Mur2Ac(oyl-L-Ala-gamma-D-Glu-L-Lys-D-Ala-D-Ala)](n)-di-trans,octa-cis-undecaprenyl diphosphate + beta-D-GlcNAc-(1->4)-Mur2Ac(oyl-L-Ala-gamma-D-Glu-L-Lys-D-Ala-D-Ala)-di-trans,octa-cis-undecaprenyl diphosphate = [GlcNAc-(1->4)-Mur2Ac(oyl-L-Ala-gamma-D-Glu-L-Lys-D-Ala-D-Ala)](n+1)-di-trans,octa-cis-undecaprenyl diphosphate + di-trans,octa-cis-undecaprenyl diphosphate + H(+) [RHEA:23708]
  Location: Cell inner membrane; Multi-pass membrane protein
  Evidence for the pathway: by similarity

Pathway: peptidoglycan biosynthesis (cell wall biogenesis) in Mycobacterium leprae (strain TN).
